Complex: SLBP1-SLIP1 complex
Organism: Xenopus laevis
Complex Portal accession: CPX-1311
Also called: SLBP1-MIF4GD-B complex
Assembly: Heterodimer

As part of the histone translation initiation machinery SLBP-SLIP1 complex binds the 3-prime-stem-loop structure of histone mRNA (hmRNA), facilitates its translation initiation and may also be involved in its processing and nuclear export. Remodels the mRNA ribonucleoprotein complexes (RNPs) from nuclear to cytoplasmic specificity. mif4gd-b subunit interacts with the eIF4F complex, the cytoplasmic cap-binding complex that binds the 5-prime histone mRNA cap. eIF4F complex binding facilitates the circularisation of hmRNA that is required for its translation. Acts exclusively during G1/S transition when histones are in greatest demand. Both the complex and hmRNA are degraded at the end of S phase when Thr-80 and Thr-81 of slbp1 are phosphorylated (as shown in human). Translation of histones during other cell phases cause defects and can be toxic to the cell.

Properties: slbp1 is probably bound to the stem-loop structure of histone mRNA (hmRNA) throughout its life cycle (via its RNA-binding domain (RBD), IPR029344). hmRNA binding requires slbp1 phosphorylation, specifically on Thr-169, but maybe other sites, too. It is not clear if mif4gd-b already binds slip1 during pre-mRNA processing or only once the mRNA is exported into the cytoplasm. slbp1 binds mif4gd-b via its translation activation region. mif4gd-b is essential for translation initiation and dissociates from slbp1 before mRNA degradation commences. The active complex is probably a dimer as slbp1 phosphorylation is incompatible with its dimerisation in the heterotetramer. Inactive, unphosphorylated heterotetamers have been observed in human but are contrary to the hypothesis of sequential binding of slbp1 followed by mif4gd-b on hmRNA. Additionally, mif4gd-b dimers have been observed and may be required for the mRNA circularisation by binding slbp1 and eIF4F complex simultaneously via its respective SMB domains.

Gene Ontology: histone pre-mRNA stem-loop binding (GO:0071207); cap-dependent translational initiation (GO:0002191); cytoplasm (GO:0005737); histone mRNA stem-loop binding complex (GO:0062073)

Components:
slbp.L (Histone RNA hairpin-binding protein, UniProt P79943)
mif4gd.S (MIF4G domain-containing protein B, UniProt Q801N6)

Evidence: biological system reconstruction evidence based on inference from background scientific knowledge used in manual assertion (ECO:0005547)
References: PMID 18927579, PMID 23804756, PMID 24617759, PMID 29212286